5-Phosphopolynucleotides (cpd22161) in ModelSEED biochemistry

formula C5H6O9P2R3, charge -3; SMILES *OP(=O)([O-])O[C@H]1[C@@H](*)[C@H](*)O[C@@H]1COP(=O)([O-])[O-]

MetaCyc 5-Phosphopolynucleotides

Formed in:
- DNA-containing-abasic-Sites <=> 2 H+ + 3-terminal-unsaturated-sugars + 5-Phosphopolynucleotides (rxn18958, EC 4.2.99.18)
Consumed in:
- H2O + 5-Phosphopolynucleotides <=> Phosphate + Polynucleotide-Holder (rxn20603, EC 3.1.3.33)
- ATP + 5-Phosphopolynucleotides <=> PPi + 5-Prime-Adenylylated-Polynucleotide (rxn26433)